A KEGG ortholog group

[Functional classification]
- KEGG Orthology (KO) > Not Included in Pathway or Brite > Unclassified: metabolism > Enzymes with EC numbers
- Enzymes > 1. Oxidoreductases > 1.14  Acting on paired donors, with incorporation or reduction of molecular oxygen > 1.14.18  With another compound as one donor, and incorporation of one atom of oxygen into the other donor > 1.14.18.12  this ortholog

This ortholog is 2-hydroxy fatty acid dioxygenase.
KEGG ortholog K24121
Symbol: MPO1
EC: 1.14.18.12

[Genes in model organisms]
- Saccharomyces cerevisiae (budding yeast): MPO1
- Schizosaccharomyces pombe (fission yeast): mpo1

[Cross-references]
- COG: COG4539

[References]
- Kondo N et al. Identification of the phytosphingosine metabolic pathway leading to odd-numbered fatty acids. Nat Commun 5:5338 (2014) doi:10.1038/ncomms6338
- Seki N et al. Yeast Mpo1 Is a Novel Dioxygenase That Catalyzes the alpha-Oxidation of a 2-Hydroxy Fatty Acid in an Fe(2+)-Dependent Manner. Mol Cell Biol 39:e00428-18 (2019) doi:10.1128/MCB.00428-18
